GRHPR (glyoxylate reductase/hydroxypyruvate reductase)
Signalling relations curated in SPIKE. Organism: Homo sapiens.

- Interacts with: LSM1 (Y2H) [PMID 15231747, 17145710]